Reaction: (S)-2-methyl-3-oxopropanoate (MNXM1105058) + L-alanine (MNXM1105732) = pyruvate (MNXM23) + (S)-3-amino-2-methylpropanoate (MNXM732376)
Mass and charge balanced.
Compounds:
- (S)-2-methyl-3-oxopropanoate (MNXM1105058; chebi:62413), C4H5O3, charge -1, SMILES C[C@@H](C=O)C(=O)[O-]
- L-alanine (MNXM1105732; chebi:57972), C3H7NO2, charge 0, SMILES C[C@H]([NH3+])C(=O)[O-]
- pyruvate (MNXM23; chebi:15361), C3H3O3, charge -1, SMILES CC(=O)C(=O)[O-]
- (S)-3-amino-2-methylpropanoate (MNXM732376; chebi:58655), C4H9NO2, charge 0, SMILES C[C@@H](C[NH3+])C(=O)[O-]

The same reaction in each source database:
- BiGG: Pyruvate + L-3-Amino-isobutanoate = L-Alanine + (S)-Methylmalonate semialdehyde
- KEGG: L-Alanine + (S)-Methylmalonate semialdehyde <=> Pyruvate + L-3-Aminoisobutanoate
- MetaCyc: (S)-methylmalonate-semialdehyde + L-alanine <=> (S)-3-amino-2-methylpropanoate + pyruvate
- Rhea: (S)-2-methyl-3-oxopropanoate + L-alanine = (S)-3-amino-2-methylpropanoate + pyruvate
- ModelSEED: L-Alanine + (S)-Methylmalonate semialdehyde = Pyruvate + L-3-Amino-isobutyrate

Names: L 3 aminoisobutyrate transaminase; L-alanine:3-oxopropanoate aminotransferase; L-alanine-(S)-methylmalonate semialdehyde aminotransferase; L-Alanine:3-oxopropanoate aminotransferase; beta-alanine--pyruvate transaminase
EC numbers: 2.6.1; 2.6.1.18 (beta-alanine--pyruvate transaminase)
Source identifiers: BiGG 3AIBT2, KEGG R04187, MetaCyc RXN-14265, Rhea 31071, ModelSEED rxn39449
MetaNetX MNXR191256
